MNXR115108: flavonol-3-O-glucoside L-rhamnosyltransferase

Reaction: UDP (MNXM1102128) + H(+) (MNXM1) + a flavonol 3-O-[alpha-L-rhamnosyl-(1->6)-beta-D-glucoside] (MNXM738386) = UDP-beta-L-rhamnose (MNXM1104675) + a flavonol-3-O-beta-D-glucoside (MNXM728227)
Mass and charge balanced.
EC numbers: 2.4.1.159 (flavonol-3-O-glucoside L-rhamnosyltransferase)

The same reaction in each source database:
- MetaCyc 2.4.1.159-RXN: UDP-beta-L-rhamnose + a flavonol-3-O-beta-D-glucoside => a flavonol 3-O-[alpha-L-rhamnosyl-(1->6)-beta-D-glucoside] + UDP + H+
